Ortholog: HCMV protein UL11
KEGG ortholog K21042
Symbol: UL11
